OR8B12: pathway-derived functional interactions
Reactome functional interaction network. Organism: Homo sapiens.

- OR8B12 is acted on by [activation] REEP1.
- OR8B12 is functionally linked, without direction, to [same complex, shared input] RTP1, RTP2.